SNRPF: pathway-derived functional interactions
Reactome functional interaction network. Organism: Homo sapiens.

- SNRPF acts on [catalysis, same complex, shared input] ACIN1, AQR, BCAS2, BUD13, BUD31, C9ORF78, CACTIN, CASC3, CCAR1, CCDC12, CDC40, CDC5L, CHERP, CRNKL1, CTNNBL1, CWC15, CWC22, CWC25, CWC27, CWF19L2, DDX41, DDX42, DDX46, DHX16, DHX35, DHX38, DHX8, DNAJC8, EIF4A3, FAM32A, FAM50A, GCFC2, GPATCH1, GPKOW, HSPA8, ISY1, LENG1, MAGOH, MAGOHB, MFAP1, NKAP, NSRP1, PHF5A, PLRG1, PNN, PPIE, PPIG, PPIL1, PPIL2, PPIL3, PPIL4, PPP1R8, PPWD1, PRCC, PRKRIP1, PRPF18, PRPF19, PRPF38A, PUF60, RBM17, RBM22, RBM5, RBM8A, RBMX2, RNF113A, RNPS1, SAP18, SDE2, SF3A1, SF3A2, SF3A3, SF3B1, SF3B2, SF3B3, SF3B4, SF3B5, SF3B6, SLU7, SMNDC1, SNIP1, SNRPA1, SNRPB2, SNRPN, SNW1, STEEP1, SYF2, TCERG1, TFIP11, U2SURP, UBL5, UPF3B, WBP4, WDR70, XAB2, YJU2, ZMAT2, ZNF830.
- SNRPF acts on and is acted on by [catalysis, same complex, shared input] DDX5, DHX15, DHX9, FUS, GTF2F1, GTF2F2, HNRNPA1, HNRNPA2B1, HNRNPA3, HNRNPC, HNRNPD, HNRNPF, HNRNPH1, HNRNPH2, HNRNPK, HNRNPL, HNRNPM, HNRNPR, HNRNPU, HTATSF1, LUC7L3, NCBP1, NCBP2, PCBP1, PCBP2, POLR2A, POLR2B, POLR2C, POLR2D, POLR2E, POLR2F, POLR2G, POLR2H, POLR2I, POLR2J, POLR2K, POLR2L, PQBP1, PRPF40A, PTBP1, RBM10, RBM25, RBM39, RBM7, RBMX, SF1, SNRNP70, SNRPA, SNRPB, SNRPC, SNRPD1, SNRPD2, SNRPD3, SNRPE, SNRPG, SRRM2, SRRT, SRSF1, SRSF10, SRSF11, SRSF12, SRSF2, SRSF3, SRSF4, SRSF5, SRSF6, SRSF7, SRSF8, SRSF9, SUGP1, TRA2B, U2AF1, U2AF1L4, U2AF2, WBP11, YBX1.
- SNRPF is acted on by [activation] AAAS, NDC1, NUP107, NUP133, NUP153, NUP155, NUP160, NUP188, NUP205, NUP210, NUP214, NUP35, NUP37, NUP42, NUP43, NUP50, NUP54, NUP58, NUP62, NUP85, NUP88, NUP93, NUP98, POM121, POM121C, RAE1, RANBP2, SEC13, SEH1L, TPR.
- SNRPF is acted on by [catalysis] CLNS1A, PRMT5, TGS1, WDR77.
- SNRPF is functionally linked, without direction, to [same complex, shared input] ALYREF, DDX20, DDX23, DDX39B, EFTUD2, GEMIN2, GEMIN4, GEMIN5, GEMIN6, GEMIN7, GEMIN8, IK, LSM2, LSM3, LSM4, LSM5, LSM6, LSM7, LSM8, MTREX, PDCD7, PPIH, PRP4K, PRPF3, PRPF31, PRPF4, PRPF6, PRPF8, RBM42, RNPC3, SART1, SLBP, SMN1, SMU1, SNRNP200, SNRNP25, SNRNP27, SNRNP35, SNRNP40, SNRNP48, SNU13, SNUPN, SRRM1, TXNL4A, USP39, ZCRB1, ZMAT5, ZRSR2.
- SNRPF is functionally linked, without direction, to [same complex] CD2BP2, CLP1, CPSF1, CPSF2, CPSF3, CPSF4, CPSF6, CPSF7, CSTF1, CSTF2, CSTF2T, CSTF3, ELAVL1, ELAVL2, FIP1L1, HNRNPA0, HNRNPUL1, LSM10, LSM11, NUDT21, PABPN1, PAPOLA, PCF11, SYMPK, WDR33, ZNF473.